'de novo' L-methionine biosynthetic process (GO:0071266), sulfate assimilation (GO:0000103), sulfite transmembrane transport. (GO:0000316), sulfate import across plasma membrane (GO:1902434)
GO-CAM causal activity model. Organism: Schizosaccharomyces pombe.
Gene products: SPAC1783.01, SPAC806.02c, SPBC12C2.03c, cbl1, cia2, cys11, met10, met14, met16, met17, met26, met3, met6, met8, mms19, sah1, sam1, sir1, ssu1, ssu2, ssu3, ssu4, sua1, sul1, sul2, sul3, trx1

Activities:
1. adenosylhomocysteinase activity, enabled by sah1 [biological aspect of ancestor, evidence: GO_REF:0000003, GO_REF:0000033, GO_REF:0000116]
   S-adenosyl-L-methionine zwitterion (located in cytosol) => L-homocysteine (located in cytosol) + adenosine (located in cytosol) [GO_REF:0000003, GO_REF:0000033, GO_REF:0000116]
   occurs in: cytosol [GO_REF:0000033, PMID 16823372]
   part of: L-methionine cycle [GO_REF:0000033]

2. [methionine synthase] reductase (NADPH) activity, enabled by SPAC1783.01 [biological aspect of ancestor: GO_REF:0000033]
   input: S-adenosyl-L-homocysteine zwitterion (located in cytosol)
   occurs in: cytosol [GO_REF:0000033]
   part of: 'de novo' L-methionine biosynthetic process [GO_REF:0000111]
   is constitutively upstream of step 18 (met26 5-methyltetrahydropteroyltriglutamate-homocysteine S-methyltransferase activity) [biological aspect of ancestor: GO_REF:0000033]

3. [methionine synthase] reductase (NADPH) activity, enabled by SPBC12C2.03c [biological aspect of ancestor: GO_REF:0000033]
   input: S-adenosyl-L-homocysteine zwitterion (located in cytosol)
   occurs in: cytosol [GO_REF:0000033, PMID 16823372]
   part of: 'de novo' L-methionine biosynthetic process [GO_REF:0000111]
   is constitutively upstream of step 18 (met26 5-methyltetrahydropteroyltriglutamate-homocysteine S-methyltransferase activity) [biological aspect of ancestor: GO_REF:0000033]

4. sulfate transmembrane transporter activity, enabled by sul1 [biological aspect of ancestor: GO_REF:0000033]
   occurs in: plasma membrane [GO_REF:0000033]
   output: sulfate (located in cytosol) [GO_REF:0000051]
   part of: sulfate import across plasma membrane [PMID 34279603]

5. sulfate transmembrane transporter activity, enabled by sul2 [biological aspect of ancestor: GO_REF:0000033]
   occurs in: plasma membrane [GO_REF:0000033]
   output: sulfate (located in cytosol) [GO_REF:0000033]
   part of: sulfate import across plasma membrane [GO_REF:0000111]

6. electron transfer activity, enabled by trx1 [author statement without traceable support: GO_REF:0000051]
   occurs in: cytosol [PMID 16823372]
   part of: sulfate assimilation [PMID 18758731]
   provides input for step 11 (met16 phosphoadenylyl-sulfate reductase (thioredoxin) activity) [author statement without traceable support: GO_REF:0000051]

7. homoserine O-acetyltransferase activity, enabled by met6 [biological aspect of ancestor, direct assay: GO_REF:0000033, PMID 16216079]
   occurs in: cytosol [PMID 16823372]
   output: O-acetyl-L-homoserine (located in cytosol) [GO_REF:0000033, PMID 16216079]
   part of: 'de novo' L-methionine biosynthetic process [PMID 16216079]

8. sulfate transmembrane transporter activity, enabled by sul3 [biological aspect of ancestor: GO_REF:0000033]
   occurs in: plasma membrane [GO_REF:0000051]
   output: sulfate (located in cytosol) [GO_REF:0000033]
   part of: sulfate import across plasma membrane [GO_REF:0000051]

9. sulfate adenylyltransferase (ATP) activity, enabled by sua1 [biological aspect of ancestor, mutant phenotype: GO_REF:0000033, PMID 14723223, PMID 18388974]
   sulfate (located in cytosol) => 5'-adenylyl sulfate(2-) (located in cytosol) [GO_REF:0000033, GO_REF:0000051, PMID 14723223, PMID 18388974]
   occurs in: cytosol [GO_REF:0000051]
   part of: sulfate assimilation [PMID 18388974]

10. adenylylsulfate kinase activity, enabled by met14 [biological aspect of ancestor: GO_REF:0000033]
   5'-adenylyl sulfate(2-) (located in cytosol) => 3'-phosphonato-5'-adenylyl sulfate(4-) (located in cytosol) [GO_REF:0000033, GO_REF:0000051]
   occurs in: cytosol [PMID 16823372]
   part of: sulfate assimilation [GO_REF:0000033]

11. phosphoadenylyl-sulfate reductase (thioredoxin) activity, enabled by met16 [biological aspect of ancestor: GO_REF:0000033]
   3'-phosphonato-5'-adenylyl sulfate(4-) (located in cytosol) => sulfite (located in cytosol) [GO_REF:0000033, GO_REF:0000051]
   occurs in: cytosol [PMID 16823372]
   part of: sulfate assimilation [GO_REF:0000033]

12. sulfite reductase (NADPH) activity, enabled by sulfite reductase complex (NADPH) (made of met10, sir1) [sequence orthology: GO_REF:0000024]
   sulfite (located in cytosol) => hydrogen sulfide [GO_REF:0000024]
   occurs in: cytosol [GO_REF:0000111]
   part of: sulfate assimilation [GO_REF:0000024]
   small-molecule activator (+): siroheme(8-) (located in cytosol); Fe4S4 iron-sulfur cluster (located in cytosol)

13. cysteine synthase activity, enabled by cys11 [mutant phenotype: PMID 14981292, PMID 17482430]
   input: hydrogen sulfide [PMID 14981292, PMID 17482430]
   occurs in: mitochondrial matrix [GO_REF:0000111]
   part of: L-cysteine biosynthetic process [PMID 14981292, PMID 17482430]
   provides input for step 14 (protein L-cysteine transmembrane transporter activity) [mutant phenotype: PMID 14981292, PMID 17482430]

14. L-cysteine transmembrane transporter activity, enabled by protein
   occurs in: mitochondrial inner membrane
   output: L-cysteine zwitterion (located in cytosol)
   part of: L-cysteine transport

15. cystathionine gamma-synthase activity, enabled by met3 [biological aspect of ancestor, evidence: GO_REF:0000033, GO_REF:0000116]
   L-cysteine zwitterion (located in cytosol) + O-succinyl-L-homoserinate(1-) (located in cytosol) => L-cystathionine dizwitterion (located in cytosol) [GO_REF:0000033, GO_REF:0000116]
   occurs in: cytosol [PMID 16823372]
   part of: L-homocysteine biosynthetic process [GO_REF:0000111]

16. cysteine-S-conjugate beta-lyase activity, enabled by cbl1 [evidence, sequence similarity: GO_REF:0000002, GO_REF:0000024, GO_REF:0000116]
   L-cystathionine dizwitterion (located in cytosol) => L-homocysteine (located in cytosol) [GO_REF:0000002, GO_REF:0000024, GO_REF:0000116]
   occurs in: cytosol [GO_REF:0000111]
   part of: L-homocysteine biosynthetic process [GO_REF:0000111]

17. O-acetylhomoserine sulfhydrylase activity, enabled by met17 [evidence: GO_REF:0000116]
   hydrogen sulfide + O-acetyl-L-homoserine (located in cytosol) => L-homocysteine (located in cytosol) [GO_REF:0000051, GO_REF:0000116]
   occurs in: cytosol [PMID 16823372]
   part of: 'de novo' L-methionine biosynthetic process [GO_REF:0000051]

18. 5-methyltetrahydropteroyltriglutamate-homocysteine S-methyltransferase activity, enabled by met26 [mutant phenotype: PMID 16436428]
   L-homocysteine (located in cytosol) => L-methionine (located in cytosol) [GO_REF:0000051]
   occurs in: cytosol [PMID 16823372]
   part of: 'de novo' L-methionine biosynthetic process [PMID 16436428]

19. methionine adenosyltransferase activity, enabled by sam1 [biological aspect of ancestor, genetic interaction: GO_REF:0000033, PMID 10620770]
   L-methionine (located in cytosol) => S-adenosyl-L-methionine zwitterion (located in cytosol) [GO_REF:0000033, PMID 10620770]
   occurs in: cytosol [GO_REF:0000033, PMID 16823372]
   part of: S-adenosylmethionine biosynthetic process [GO_REF:0000033]

20. sulfite transmembrane transporter activity, enabled by ssu4 [biological aspect of ancestor: GO_REF:0000033]
   input: sulfite (located in cytosol) [GO_REF:0000051]
   occurs in: plasma membrane [GO_REF:0000033]
   part of: sulfite export across plasma membrane [PMID 30859719]

21. sulfite transmembrane transporter activity, enabled by ssu3 [biological aspect of ancestor: GO_REF:0000033]
   input: sulfite (located in cytosol) [GO_REF:0000051]
   occurs in: plasma membrane [GO_REF:0000033]
   part of: sulfite export across plasma membrane [PMID 30859719]

22. sulfite transmembrane transporter activity, enabled by ssu2 [biological aspect of ancestor: GO_REF:0000033]
   input: sulfite (located in cytosol) [GO_REF:0000051]
   occurs in: plasma membrane [GO_REF:0000033]
   part of: sulfite export across plasma membrane [PMID 30859719]

23. sulfite transmembrane transporter activity, enabled by ssu1 [biological aspect of ancestor: GO_REF:0000033]
   input: sulfite (located in cytosol) [GO_REF:0000051]
   occurs in: plasma membrane [GO_REF:0000033]
   part of: sulfite export across plasma membrane [PMID 30859719]

24. sirohydrochlorin ferrochelatase activity, enabled by met8 [evidence: GO_REF:0000003, GO_REF:0000116]
   occurs in: cytosol [PMID 16823372]
   output: siroheme(8-) (located in cytosol) [GO_REF:0000003, GO_REF:0000116]
   part of: siroheme biosynthetic process [GO_REF:0000033]

25. iron-sulfur transferase activity, enabled by cytosolic [4Fe-4S] assembly targeting complex (made of SPAC806.02c, cia2, mms19) [author statement supported by traceable reference: PMID 2609975]
   occurs in: cytosol [PMID 16823372]
   output: Fe4S4 iron-sulfur cluster (located in cytosol) [PMID 2609975]
   part of: protein maturation [PMID 2609975]